Reaction: Dimethylallyl diphosphate + (6aS,11aS)-3,6a,9-Trihydroxypterocarpan <-> Diphosphate + 2-Dimethylallyl-(6aS,11aS)-3,6a,9-trihydroxypterocarpan (SABIO-RK)
Pathways: Isoflavonoid biosynthesis
KEGG Reaction: R07271